Complex: GHSR1b-NTSR1 receptor complex
Species: Homo sapiens
Database: CORUM
Description: GHSR1b-NTSR1 complex functions as neuromedin U receptor in lung cancers. GHSR1b (Q92847-2) is a splice variant of GHSR. The long splice variant GHSR1a (Q92847-1) was not expressed in non-small cell lung cancer cells (NSCLC) (PMID:17018595). The human GRLN-R consists of 366 amino acids with seven transmembrane domains and has a truncated splice variant GHS-R1b consisting of 289 amino acids. GHS-R1b has only five predicted transmembrane regions and fails to bind growth hormone secretagogues. GRLN-R can form homodimers and GRLN-R/GHS-R1b heterodimers, but ghrelin-induced conformational changes were only detected in the GRLN-R homodimers (PMID: 17229547).
Functions: G protein-coupled receptor signaling pathway; cAMP-mediated signaling; neuromedin U binding
Disease: Growth hormone secretagogue receptor 1b and neurotensin receptor 1, are overexpressed in non-small cell lung cancer cells. The complex GHSR1b-NTSR1 significantly affects the growth of lung cancer cells.
Cell line: NSCLC cells
Purification: coimmunoprecipitation
Reference: PMID 17018595

Subunits (2):
- GHSR (growth hormone secretagogue receptor): Growth hormone secretagogue receptor type 1
- NTSR1 (neurotensin receptor 1): Neurotensin receptor type 1
